Pathway figure: Synthesis and growth-inhibitory activities of imidazo[5,1-d]-1,2,3,5-tetrazine-8-carboxamides
Paper: Synthesis and growth-inhibitory activities of imidazo[5,1-d]-1,2,3,5-tetrazine-8-carboxamides related to the anti-tumour drug temozolomide, with appended silicon, benzyl and heteromethyl groups at the 3-position †Part 44 in the series ‘Antitumour Imidazotetrazines’. Part 43 is .  ‡Electronic supplementary information (ESI) available: Experimental details, crystallographic data; NMR spectroscopic studies. CCDC 1582898 and 1582899. For ESI and crystallographic data in CIF or other electronic format see DOI: 10.1039/c7md00554g . David Cousin, et al. Medchemcomm. 2018 Mar 1;9(3):545-553. PMC6072467, S4
Automatic matches of the figure's words to Homo sapiens gene names (unchecked): MT-ND2, AIC, SI

Caption: . Reaction pathways of TMS-methylimidazotetrazine (9) in deuterated phosphate buffer (pD = 7.00). Solid arrows (A) indicate a reaction pathway consistent with the NMR spectroscopic data. Dotted arrows (B–D) show theoretical alternative routes for which no evidence was obtained.
